NAD(+) biosynthesis in Caulobacter sp. (strain K31)

Class: Cofactor biosynthesis

Sub-pathway: deamido-NAD(+) from nicotinate D-ribonucleotide
Step 1 of 1: Probable nicotinate-nucleotide adenylyltransferase, gene nadD (Caul_4718), UniProt B0T316, EC 2.7.7.18
  nicotinate beta-D-ribonucleotide + ATP + H(+) = deamido-NAD(+) + diphosphate [RHEA:22860]
  Evidence for the pathway: by sequence model
